Pathway figure: Gut microbiota in sarcopenia and heart failure
Paper: Gut microbiota in sarcopenia and heart failure. Chia-Feng Liu, et al. J Cardiovasc Aging. ;2(3):35. PMC9311382, F1
Possible Homo sapiens genes, matched automatically to the figure's text: AR, AKT1, MTOR, SMAD2, SMAD3, IGF1R, IL6, TNF, TRIM63, IL1R1, BNIP3
Possible Mus musculus genes, matched automatically to the figure's text: Ar, Gh, Akt1, Mtor, Smad2, Smad3, Igf1r, Il1, Il6, Tnf, Trim63, Bnip3

Caption: Gut microbiota dysbiosis-associated signaling pathways in muscle wasting and heart failure. Signaling pathways involved in skeletal muscle protein synthesis include androgen/testosterone, insulin and growth factors related pathways. Testosterone binds to its androgen receptor (AR) then together enter to nucleus to activate its downstream genes associated with muscle protein synthesis. It can also directly or indirectly influence mitogen-activated protein kinases (MAPK) and mammalian target of rapamycin (mTOR) pathways to control protein synthesis. IGF-1 and insulin elicit their protein sythesis function by binding to their receptors on cell membrane. Signaling pathways invovled in skeletal muscle wasting/atrophy include myostein-mediated transformation growth factor β signaling pathway, inflammation-assocaited signaling pathways. The ceullar mechamis asscoaited with skeletal muscle wasting/atrophy include the UPS proteiolsys pathway, autophage-lysome (ALP) and apopotsis. Dysregulation of mitochondria can trigger UPS, ALP and apoptosis leading muscle wasting/astrophy. Some gut microbial metabolites (GMM) and pathogens have anti-inflammation effect, such Short-chain fatty acids (SCFAs) and Urolithin A (UroA) and thus prevent muscle degredation. A variety of GMM and pathogens can trigger myostatin-mediated SMAD2/3 signaling pathway and inflammatory signaling pathways. One potential GMM that causes muscle wasting in the elderly have not been evulatued is TMAO. Background color in pink indicates cellular events and signaling pathways associated with muscle wasting, and background color in blue indicates those related to chronic heart failure. Please see the text for detail description. Please note that several signaling pathways such as MAPK, mTOR and SMAD2/3 are also involved in heart failure. However, the ligands trigger these signaling pathways leading to heart failure are different from those activate the pathways in muscle wasting. (Created with BioRender).
